Regulon: Cbei_4343 regulon
Organism: Clostridium tetani E88
Source: RegPrecise 3
Regulator type: Transcription factor
Size: 6 genes in 1 operons
Method: comparative genomics reconstruction; positions are relative to the first gene's start codon
Biological process: Multidrug resistance; Multidrug efflux
Regulator family: GntR/Others
Regulator locus tag: CTC00804, CTC01893
Regulog: Cbei_4343 - Clostridia-1

Regulated operons:
Operon Cbei_4343-BH0652-BH0653-BH0653-BH0653-BH0653
  Site: TGTATATACTGTATATATACGATATGCACAGTATATACA at -55 (score 8.7)
  Cbei_4343 (CTC00804): Transcriptional regulator, GntR family
  BH0652 (CTC00803): ABC-type multidrug transport system, ATPase component
  BH0653 (CTC00802): ABC-type multidrug transport system, permease component
  BH0653 (CTC00801): ABC-type multidrug transport system, permease component
  BH0653 (CTC00800): ABC-type multidrug transport system, permease component
  BH0653 (CTC00799): ABC-type multidrug transport system, permease component
